Continuous time Bayesian networks identify Prdm1 as a negative regulator of TH17 cell differentiation in humans
Continuous time Bayesian networks identify Prdm1 as a negative regulator of TH17 cell differentiation in humans. Enzo Acerbi, et al. Sci Rep. 2016;6:23128. PMC4791550, F2

(A) Known pathway of negative regulation of SOCS3 on STAT3 (B) Regulatory interaction between PRDM1, SOCS3, SOCS1, BATF and CXCR5 as predicted by the inferred network.

Text mining of the figure suggests these Homo sapiens genes: PRDM1, SOCS1, SOCS3, CISH, BATF, STAT3, CXCR5
Text mining of the figure suggests these Mus musculus genes: Prdm1, Socs1, Socs3, Cish, Batf, Stat3, Cxcr5
